a [disulfide-bond carrier protein] carrying a disulfide bond (cpd48860) in ModelSEED biochemistry

formula C10H13N4O4R4S2, charge 1; SMILES *[NH2+][C@H]1CSSC[C@@H](C(*)=O)NC(=O)[C@H](*)NC(=O)[C@H](*)NC1=O

MetaCyc Oxidized-Disulfide-Carrier-Proteins

Formed in:
- a [disulfide-bond carrier protein] with reduced L-cysteine residues [outside] + an [oxidized DsbB protein] [inside] <=> a [disulfide-bond carrier protein] carrying a disulfide bond [outside] + a [reduced DsbB protein] [inside] (rxn57344)
- ETR-Quinones + a [disulfide-bond carrier protein] with reduced L-cysteine residues <=> ETR-Quinols + a [disulfide-bond carrier protein] carrying a disulfide bond (rxn58337)
Consumed in:
- Protein-Red-Disulfides + a [disulfide-bond carrier protein] carrying a disulfide bond <=> Protein-Ox-Disulfides + a [disulfide-bond carrier protein] with reduced L-cysteine residues (rxn57448)